cyclopiazonic acid
Mus musculus, Comparative Toxicogenomics Database, MeSH C000543

Cyclopiazonic acid results in increased expression of mRNA:
- Casp3, Trp53 (PMID 33400354)

Cyclopiazonic acid results in decreased expression of mRNA:
- Bcl2 (PMID 33400354)

Effects on cell and tissue processes:
- cyclopiazonic acid results in increased apoptotic process, in Pancreas, Cell Line, Tumor (PMID 9541492)
- CDN1163 inhibits the reaction [[cyclopiazonic acid affects cellular calcium ion homeostasis] which results in increased abundance of Calcium], in Neurons, Cell Line, Tumor, Intracellular Space (PMID 37429421)
- cyclopiazonic acid affects cellular calcium ion homeostasis, in Neurons, Cell Line, Tumor (PMID 37429421)
- [cyclopiazonic acid affects cellular calcium ion homeostasis] which results in increased abundance of Calcium, in Neurons, Cell Line, Tumor, Intracellular Space (PMID 37429421)
- cyclopiazonic acid results in decreased cellular metabolic process, in Neurons, Cell Line, Tumor (PMID 37429421)
- cyclopiazonic acid affects lipid catabolic process, in Testis (PMID 33400354)
- [cyclopiazonic acid affects lipid catabolic process] which results in increased abundance of Malondialdehyde, in Testis (PMID 33400354)
- [cyclopiazonic acid co-treated with Oxygen deficiency] results in increased muscle contraction, in Pulmonary Artery (PMID 30831131)
- fasudil inhibits the reaction [[cyclopiazonic acid co-treated with Oxygen deficiency] results in increased muscle contraction], in Pulmonary Artery (PMID 30831131)
- Y 27632 inhibits the reaction [[cyclopiazonic acid co-treated with Oxygen deficiency] results in increased muscle contraction], in Pulmonary Artery (PMID 30831131)
- cyclopiazonic acid affects nitric oxide metabolic process, in Testis (PMID 33400354)
- [cyclopiazonic acid affects nitric oxide metabolic process] which results in increased abundance of Nitric Oxide, in Testis (PMID 33400354)
- cyclopiazonic acid affects protein oxidation, in Testis (PMID 33400354)
- cyclopiazonic acid affects spermatogenesis, in Epididymis, Spermatozoa (PMID 33400354)
